MNXR176793: RXN-4142.c

Reaction: NADH + Fatty-Acids = a fatty aldehyde + NAD(+) + H2O
Not balanced or not checked.
EC numbers: 1.2.1.3 (aldehyde dehydrogenase (NAD(+)))

The same reaction in each source database:
- ModelSEED rxn23892 (RXN-4142.c): H2O + NAD + Fatty-Aldehydes = NADH + 2 H+ + Fatty-Acids
- ModelSEED rxn28278 (RXN-4142.m): H2O + NAD + Fatty-Aldehydes = NADH + 2 H+ + Fatty-Acids
